Pathway: glycolysis
Organism: Clonorchis sinensis (Chinese liver fluke)

Class: Carbohydrate degradation

Sub-pathway: pyruvate from D-glyceraldehyde 3-phosphate
Step 2 of 5: Phosphoglycerate kinase, gene PGK, UniProt P50311, EC 2.7.2.3
  (2R)-3-phosphoglycerate + ATP = (2R)-3-phospho-glyceroyl phosphate + ADP [RHEA:14801]
  Cofactors: Mg(2+)
  Location: Cytoplasm
